Pathway figure: Possible signaling pathway of MbovP280-induced apoptosis in BoMac
Paper: Novel Secreted Protein of Mycoplasma bovis MbovP280 Induces Macrophage Apoptosis Through CRYAB. Gang Zhao, et al. Front Immunol. 2021;12:619362. PMC7917047, Figure 5
Text mining of the figure suggests these Homo sapiens genes: BAX, CRYAB, CASP9, CASP3, APP

Caption: Diagram of the possible signaling pathway of MbovP280-induced apoptosis in BoMac. MbovP280 binds to CRYAB and induces apoptosis of BoMac cells through CRYAB.
